CNGB3 (Homo sapiens): relations recorded in Comparative Toxicogenomics Database

CNGB3 is affected by Silver [PMID 26551752]; Zinc deficiency [PMID 18356318]; aflatoxin B1 [PMID 30157460]; benzo[a]pyrene [PMID 22316170, 27901495]; bisphenol A [PMID 31601247]; paracetamol [PMID 26690555].